AgrA regulon
Staphylococcus saprophyticus subsp. saprophyticus ATCC 15305, RegPrecise 3

Biological process: Virulence; Quorum sensing
Regulator family: LytTR
Regulator locus tag: SSP0839
Regulog: AgrA - Staphylococcaceae
Regulator type: Transcription factor
Regulation mode: activator
Size: 4 genes in 1 operons
Method: comparative genomics reconstruction; positions are relative to the first gene's start codon

Regulated operons:
Operon agrB-agrD-agrC-agrA
  Site: ACAGTTAGG-(12)-ACAGTTAAG at -89 (score 9)
  agrB (SSP0842): quorum sensig autoregualated system, secretory protein for the AgrD export and processing
  agrD (SSP0841): quorum sensig autoregualated system, signaling peptide
  agrC (SSP0840): quorum sensig autoregualated system, two-component system sensor kinase
  agrA (SSP0839): quorum sensig autoregualated system, response regulator
